Organism: Nitratidesulfovibrio vulgaris (strain DP4) (Desulfovibrio vulgaris)

Sub-pathway: heme O from protoheme
Step 1 of 1: Protoheme IX farnesyltransferase, gene ctaB (Dvul_1349), UniProt A1VD51, EC 2.5.1.141
  heme b + (2E,6E)-farnesyl diphosphate + H2O = Fe(II)-heme o + diphosphate [RHEA:28070]
  Location: Cell inner membrane; Multi-pass membrane protein
  Function: Converts heme B (protoheme IX) to heme O by substitution of the vinyl group on carbon 2 of heme B porphyrin ring with a hydroxyethyl farnesyl side group.
  Evidence for the pathway: by sequence model

Pathway: heme O biosynthesis (porphyrin-containing compound metabolism) in Nitratidesulfovibrio vulgaris (strain DP4) (Desulfovibrio vulgaris).
